Pathway: hydrogen sulfide biosynthesis
Organism: Saccharomyces cerevisiae (strain ATCC 204508 / S288c) (Baker's yeast)

Class: Sulfur metabolism

Sub-pathway: sulfite from sulfate
Step 1 of 3: Sulfate adenylyltransferase, gene MET3 (YJR010W), UniProt P08536, EC 2.7.7.4
  sulfate + ATP + H(+) = adenosine 5'-phosphosulfate + diphosphate [RHEA:18133]
  Location: Cytoplasm
  Evidence for the pathway: by sequence model
Step 2 of 3: Adenylyl-sulfate kinase, gene MET14 (YKL001C), UniProt Q02196, EC 2.7.1.25
  adenosine 5'-phosphosulfate + ATP = 3'-phosphoadenylyl sulfate + ADP + H(+) [RHEA:24152]
Step 3 of 3: Phosphoadenosine phosphosulfate reductase, gene MET16 (YPR167C), UniProt P18408, EC 1.8.4.8
  [thioredoxin]-disulfide + sulfite + adenosine 3',5'-bisphosphate + 2 H(+) = [thioredoxin]-dithiol + 3'-phosphoadenylyl sulfate [RHEA:11724]

Sub-pathway: hydrogen sulfide from sulfite (NADPH route)
Step 1 of 1: Sulfite reductase [NADPH] flavoprotein component, gene MET10 (YFR030W), UniProt P39692, EC 1.8.1.2
  hydrogen sulfide + 3 NADP(+) + 3 H2O = sulfite + 3 NADPH + 4 H(+) [RHEA:13801]
  Cofactors: FAD, FMN
Step 1 of 1: Sulfite reductase [NADPH] subunit beta, gene MET5 (YJR137C), UniProt P47169, EC 1.8.1.2
  hydrogen sulfide + 3 NADP(+) + 3 H2O = sulfite + 3 NADPH + 4 H(+) [RHEA:13801]
  Cofactors: siroheme, [4Fe-4S] cluster
  Location: Cytoplasm
